One subsystem of iAM_Pb448, a genome-scale metabolic model of Plasmodium berghei: 1 reaction.
The model file names no subsystems; reactions are grouped by the subsystem or pathway that their identifiers have in BiGG, VMH, KEGG or MetaCyc, so a group may be only a fragment of its pathway.

reaction | equation | compartment | EC | gene rule | PMID
Fatty acid transport,C14:0 (Plastid to cytosol) | Tetradecanoate (n-C14:0) [chloroplast] ⇌ Tetradecanoate (n-C14:0) [cytosol] | several | - | - | -

Subsystem: Transport, fatty acids